perfluorooctane sulfonic acid (part 17 of 39)
Mus musculus, Comparative Toxicogenomics Database, MeSH C076994

- [perfluorooctane sulfonic acid co-treated with Pectins] results in increased expression of IDUA mRNA (PMID 36331819)
- [perfluorooctane sulfonic acid co-treated with Cellulose] results in decreased expression of IER2 mRNA (PMID 36331819)
- [perfluorooctane sulfonic acid co-treated with Inulin] results in decreased expression of IER2 mRNA (PMID 36331819)
- [perfluorooctane sulfonic acid co-treated with Pectins] results in decreased expression of IER2 mRNA (PMID 36331819)
- [perfluorooctane sulfonic acid co-treated with Cellulose] results in increased expression of IER3 mRNA (PMID 36331819)
- [perfluorooctane sulfonic acid co-treated with Cellulose] results in increased expression of IER5 mRNA (PMID 36331819)
- [perfluorooctane sulfonic acid co-treated with Pectins] results in decreased expression of IFFO2 mRNA (PMID 36331819)
- [perfluorooctane sulfonic acid co-treated with Inulin] results in decreased expression of IFI203 mRNA (PMID 36331819)
- [perfluorooctane sulfonic acid co-treated with Cellulose] results in decreased expression of IFI27 mRNA (PMID 36331819)
- [perfluorooctane sulfonic acid co-treated with Inulin] results in decreased expression of IFI27 mRNA (PMID 36331819)
- [perfluorooctane sulfonic acid co-treated with Pectins] results in decreased expression of IFI27 mRNA (PMID 36331819)
- [perfluorooctane sulfonic acid co-treated with Cellulose] results in increased expression of IFI27L2B mRNA (PMID 36331819)
- [perfluorooctane sulfonic acid co-treated with Inulin] results in increased expression of IFI27L2B mRNA (PMID 36331819)
- [perfluorooctane sulfonic acid co-treated with Pectins] results in increased expression of IFI27L2B mRNA (PMID 36331819)
- [perfluorooctane sulfonic acid co-treated with Cellulose] results in increased expression of IFI30 mRNA (PMID 36331819)
- [perfluorooctane sulfonic acid co-treated with Pectins] results in decreased expression of IFI44 mRNA (PMID 36331819)
- [perfluorooctane sulfonic acid co-treated with Cellulose] results in decreased expression of IFIH1 mRNA (PMID 36331819)
- [perfluorooctane sulfonic acid co-treated with Inulin] results in decreased expression of IFIH1 mRNA (PMID 36331819)
- [perfluorooctane sulfonic acid co-treated with Cellulose] results in decreased expression of IFIT1 mRNA (PMID 36331819)
- [perfluorooctane sulfonic acid co-treated with Pectins] results in decreased expression of IFIT1 mRNA (PMID 36331819)
- [perfluorooctane sulfonic acid co-treated with Pectins] results in decreased expression of IFIT3 mRNA (PMID 36331819)
- [perfluorooctane sulfonic acid co-treated with Cellulose] results in decreased expression of IFITM2 mRNA (PMID 36331819)
- [perfluorooctane sulfonic acid co-treated with Inulin] results in decreased expression of IFITM2 mRNA (PMID 36331819)
- [perfluorooctane sulfonic acid co-treated with Pectins] results in decreased expression of IFITM2 mRNA (PMID 36331819)
- [perfluorooctane sulfonic acid co-treated with Cellulose] results in decreased expression of IFITM3 mRNA (PMID 36331819)
- [perfluorooctane sulfonic acid co-treated with Pectins] results in decreased expression of IFITM3 mRNA (PMID 36331819)
- [perfluorooctane sulfonic acid co-treated with Cellulose] results in increased expression of IFNAR2 mRNA (PMID 36331819)
- [perfluorooctanoic acid co-treated with perfluorooctane sulfonic acid co-treated with perfluoro-n-nonanoic acid co-treated with perfluorohexanesulfonic acid co-treated with ammonium 2,3,3,3-tetrafluoro-2-(heptafluoropropoxy)-propanoate] results in decreased abundance of IFNG protein (PMID 36270329)
- [perfluorooctane sulfonic acid co-treated with Cellulose] results in increased expression of IFNGR2 mRNA (PMID 36331819)
- [perfluorooctane sulfonic acid co-treated with Inulin] results in decreased expression of IFRD1 mRNA (PMID 36331819)
- [perfluorooctane sulfonic acid co-treated with Cellulose] results in increased expression of IFRD2 mRNA (PMID 36331819)
- [perfluorooctane sulfonic acid co-treated with Inulin] results in increased expression of IFRD2 mRNA (PMID 36331819)
- [perfluorooctane sulfonic acid co-treated with Cellulose] results in decreased expression of IFT140 mRNA (PMID 36331819)
- [perfluorooctane sulfonic acid co-treated with Cellulose] results in decreased expression of IFT20 mRNA (PMID 36331819)
- [perfluorooctane sulfonic acid co-treated with Cellulose] results in increased expression of IFT43 mRNA (PMID 36331819)
- [perfluorooctane sulfonic acid co-treated with Cellulose] results in increased expression of IFT52 mRNA (PMID 36331819)
- [perfluorooctane sulfonic acid co-treated with Inulin] results in increased expression of IFT52 mRNA (PMID 36331819)
- [perfluorooctane sulfonic acid co-treated with Pectins] results in increased expression of IFT52 mRNA (PMID 36331819)
- [perfluorooctane sulfonic acid co-treated with Cellulose] results in decreased expression of IGF1 mRNA (PMID 36331819)
- [perfluorooctane sulfonic acid co-treated with Inulin] results in decreased expression of IGF1 mRNA (PMID 36331819)
- [perfluorooctane sulfonic acid co-treated with Cellulose] results in increased expression of IGF2R mRNA (PMID 36331819)
- [perfluorooctane sulfonic acid co-treated with Inulin] results in increased expression of IGF2R mRNA (PMID 36331819)
- [perfluorooctane sulfonic acid co-treated with Pectins] results in increased expression of IGF2R mRNA (PMID 36331819)
- [perfluorooctane sulfonic acid co-treated with Cellulose] results in decreased expression of IGFALS mRNA (PMID 36331819)
- [perfluorooctane sulfonic acid co-treated with Pectins] results in decreased expression of IGFALS mRNA (PMID 36331819)
- [perfluorooctane sulfonic acid co-treated with Inulin] results in decreased expression of IGFBP1 mRNA (PMID 36331819)
- [perfluorooctane sulfonic acid co-treated with Cellulose] results in increased expression of IGFBP2 mRNA (PMID 36331819)
- [perfluorooctane sulfonic acid co-treated with Pectins] results in increased expression of IGFBP3 mRNA (PMID 36331819)
- [perfluorooctane sulfonic acid co-treated with Cellulose] results in decreased expression of IGFBP4 mRNA (PMID 36331819)
- [perfluorooctane sulfonic acid co-treated with Inulin] results in decreased expression of IGFBP4 mRNA (PMID 36331819)
- [perfluorooctane sulfonic acid co-treated with Pectins] results in decreased expression of IGFBP4 mRNA (PMID 36331819)
- [perfluorooctane sulfonic acid co-treated with Cellulose] results in decreased expression of IGFBP5 mRNA (PMID 36331819)
- [perfluorooctane sulfonic acid co-treated with Cellulose] results in increased expression of IGFBP7 mRNA (PMID 36331819)
- [perfluorooctane sulfonic acid co-treated with Inulin] results in decreased expression of IGHA mRNA (PMID 36331819)
- [perfluorooctane sulfonic acid co-treated with Pectins] results in increased expression of IGHM mRNA (PMID 36331819)
- [perfluorooctane sulfonic acid co-treated with Inulin] results in decreased expression of IGHV7-1 mRNA (PMID 36331819)
- [perfluorooctane sulfonic acid co-treated with Cellulose] results in decreased expression of IGIP mRNA (PMID 36331819)
- [perfluorooctane sulfonic acid co-treated with Inulin] results in decreased expression of IGKV5-43 mRNA (PMID 36331819)
- [perfluorooctane sulfonic acid co-treated with Cellulose] results in decreased expression of IGSF21 mRNA (PMID 36331819)
- [perfluorooctane sulfonic acid co-treated with Inulin] results in decreased expression of IGSF9 mRNA (PMID 36331819)
- [perfluorooctane sulfonic acid co-treated with Cellulose] results in decreased expression of IGTP mRNA (PMID 36331819)
- [perfluorooctane sulfonic acid co-treated with Pectins] results in decreased expression of IGTP mRNA (PMID 36331819)
- [perfluorooctane sulfonic acid co-treated with Cellulose] results in decreased expression of IHH mRNA (PMID 36331819)
- [perfluorooctane sulfonic acid co-treated with Cellulose] results in decreased expression of IIGP1 mRNA (PMID 36331819)
- [perfluorooctane sulfonic acid co-treated with Inulin] results in decreased expression of IKBIP mRNA (PMID 36331819)
- [perfluorooctane sulfonic acid co-treated with Cellulose] results in decreased expression of IKBKB mRNA (PMID 36331819)
- [perfluorooctane sulfonic acid co-treated with Cellulose] results in increased expression of IKBKE mRNA (PMID 36331819)
- [perfluorooctane sulfonic acid co-treated with Inulin] results in increased expression of IKBKE mRNA (PMID 36331819)
- [perfluorooctane sulfonic acid co-treated with Cellulose] results in decreased expression of IKZF4 mRNA (PMID 36331819)
- [perfluorooctane sulfonic acid co-treated with Cellulose] results in increased expression of IL10RB mRNA (PMID 36331819)
- [perfluorooctane sulfonic acid co-treated with Cellulose] results in decreased expression of IL11RA1 mRNA (PMID 36331819)
- [perfluorooctane sulfonic acid co-treated with Pectins] results in decreased expression of IL13RA2 mRNA (PMID 36331819)
- [perfluorooctane sulfonic acid co-treated with Cellulose] results in decreased expression of IL15RA mRNA (PMID 36331819)
- [perfluorooctane sulfonic acid co-treated with Pectins] results in decreased expression of IL15RA mRNA (PMID 36331819)
- [perfluorooctane sulfonic acid co-treated with Inulin] results in decreased expression of IL17D mRNA (PMID 36331819)
- [perfluorooctane sulfonic acid co-treated with Cellulose] results in decreased expression of IL17RA mRNA (PMID 36331819)
- [perfluorooctane sulfonic acid co-treated with Cellulose] results in increased expression of IL17RB mRNA (PMID 36331819)
- [perfluorooctane sulfonic acid co-treated with Inulin] results in increased expression of IL17RB mRNA (PMID 36331819)
- [perfluorooctane sulfonic acid co-treated with Cellulose] results in decreased expression of IL18 mRNA (PMID 36331819)
- [perfluorooctane sulfonic acid co-treated with Pectins] results in decreased expression of IL18 mRNA (PMID 36331819)
- 1,2-bis(2-aminophenoxy)ethane N,N,N',N'-tetraacetic acid acetoxymethyl ester inhibits the reaction [perfluorooctane sulfonic acid results in increased expression of IL1B mRNA] (PMID 34006824)
- 1,2-bis(2-aminophenoxy)ethane N,N,N',N'-tetraacetic acid acetoxymethyl ester inhibits the reaction [perfluorooctane sulfonic acid results in increased secretion of IL1B protein] (PMID 34006824)
- chelerythrine inhibits the reaction [perfluorooctane sulfonic acid results in increased expression of IL1B mRNA] (PMID 34006824)
- chelerythrine inhibits the reaction [perfluorooctane sulfonic acid results in increased secretion of IL1B protein] (PMID 34006824)
- [perfluorooctane sulfonic acid co-treated with Cellulose] results in decreased expression of IL1RAP mRNA (PMID 36331819)
- [perfluorooctane sulfonic acid co-treated with Pectins] results in decreased expression of IL1RAP mRNA (PMID 36331819)
- [perfluorooctane sulfonic acid co-treated with Cellulose] results in increased expression of IL1RN mRNA (PMID 36331819)
- [perfluorooctane sulfonic acid co-treated with Pectins] results in increased expression of IL1RN mRNA (PMID 36331819)
- [perfluorooctane sulfonic acid co-treated with Pectins] results in decreased expression of IL2RB mRNA (PMID 36331819)
- [perfluorooctane sulfonic acid co-treated with Cellulose] results in increased expression of IL3RA mRNA (PMID 36331819)
- 1,2-bis(2-aminophenoxy)ethane N,N,N',N'-tetraacetic acid acetoxymethyl ester inhibits the reaction [perfluorooctane sulfonic acid results in increased expression of IL6 mRNA] (PMID 34006824)
- 1,2-bis(2-aminophenoxy)ethane N,N,N',N'-tetraacetic acid acetoxymethyl ester inhibits the reaction [perfluorooctane sulfonic acid results in increased secretion of IL6 protein] (PMID 34006824)
- 2-(2-amino-3-methoxyphenyl)-4H-1-benzopyran-4-one inhibits the reaction [perfluorooctane sulfonic acid results in increased expression of IL6 mRNA] (PMID 25677194)
- chelerythrine inhibits the reaction [perfluorooctane sulfonic acid results in increased expression of IL6 mRNA] (PMID 34006824)
- chelerythrine inhibits the reaction [perfluorooctane sulfonic acid results in increased secretion of IL6 protein] (PMID 34006824)
- [perfluorooctanoic acid co-treated with perfluorooctane sulfonic acid co-treated with perfluoro-n-nonanoic acid co-treated with perfluorohexanesulfonic acid co-treated with ammonium 2,3,3,3-tetrafluoro-2-(heptafluoropropoxy)-propanoate] results in increased abundance of IL6 protein (PMID 36270329)
- pyrazolanthrone inhibits the reaction [perfluorooctane sulfonic acid results in increased expression of IL6 mRNA] (PMID 25677194)
- pyrazolanthrone inhibits the reaction [perfluorooctane sulfonic acid results in increased secretion of IL6 protein] (PMID 25677194)
- [perfluorooctane sulfonic acid co-treated with Cellulose] results in decreased expression of IL6RA mRNA (PMID 36331819)
- [perfluorooctane sulfonic acid co-treated with Cellulose] results in decreased expression of IL6ST mRNA (PMID 36331819)
- [perfluorooctane sulfonic acid co-treated with Pectins] results in decreased expression of IL6ST mRNA (PMID 36331819)
- [perfluorooctane sulfonic acid co-treated with Cellulose] results in increased expression of ILDR2 mRNA (PMID 36331819)
- [perfluorooctane sulfonic acid co-treated with Inulin] results in increased expression of ILDR2 mRNA (PMID 36331819)
- [perfluorooctane sulfonic acid co-treated with Pectins] results in increased expression of ILDR2 mRNA (PMID 36331819)
- [perfluorooctane sulfonic acid co-treated with Pectins] results in decreased expression of ILF3 mRNA (PMID 36331819)
- [perfluorooctane sulfonic acid co-treated with Cellulose] results in increased expression of IMMP2L mRNA (PMID 36331819)
- [perfluorooctane sulfonic acid co-treated with Inulin] results in increased expression of IMMP2L mRNA (PMID 36331819)
- [perfluorooctane sulfonic acid co-treated with Pectins] results in increased expression of IMMP2L mRNA (PMID 36331819)
- [perfluorooctane sulfonic acid co-treated with Cellulose] results in increased expression of IMMT mRNA (PMID 36331819)
- [perfluorooctane sulfonic acid co-treated with Cellulose] results in decreased expression of IMPA1 mRNA (PMID 36331819)
- [perfluorooctane sulfonic acid co-treated with Inulin] results in decreased expression of IMPA1 mRNA (PMID 36331819)
- [perfluorooctane sulfonic acid co-treated with Pectins] results in decreased expression of IMPA1 mRNA (PMID 36331819)
- [perfluorooctane sulfonic acid co-treated with Cellulose] results in increased expression of IMPACT mRNA (PMID 36331819)
- [perfluorooctane sulfonic acid co-treated with Pectins] results in increased expression of IMPACT mRNA (PMID 36331819)
- [perfluorooctane sulfonic acid co-treated with Inulin] results in increased expression of IMPG2 mRNA (PMID 36331819)
- [perfluorooctane sulfonic acid co-treated with Pectins] results in increased expression of IMPG2 mRNA (PMID 36331819)
- [perfluorooctane sulfonic acid co-treated with Cellulose] results in increased expression of INF2 mRNA (PMID 36331819)
- [perfluorooctane sulfonic acid co-treated with Inulin] results in increased expression of INF2 mRNA (PMID 36331819)
- [perfluorooctane sulfonic acid co-treated with Pectins] results in increased expression of INF2 mRNA (PMID 36331819)
- [perfluorooctane sulfonic acid co-treated with Cellulose] results in decreased expression of INHBA mRNA (PMID 36331819)
- [perfluorooctane sulfonic acid co-treated with Cellulose] results in decreased expression of INHBC mRNA (PMID 36331819)
- [perfluorooctane sulfonic acid co-treated with Inulin] results in decreased expression of INHBC mRNA (PMID 36331819)
- [perfluorooctane sulfonic acid co-treated with Pectins] results in decreased expression of INHBC mRNA (PMID 36331819)
- [perfluorooctane sulfonic acid co-treated with Cellulose] results in decreased expression of INHBE mRNA (PMID 36331819)
- [perfluorooctane sulfonic acid co-treated with Inulin] results in decreased expression of INHBE mRNA (PMID 36331819)
- [perfluorooctane sulfonic acid co-treated with Pectins] results in decreased expression of INHBE mRNA (PMID 36331819)
- [perfluorooctane sulfonic acid co-treated with Cellulose] results in decreased expression of INKA2 mRNA (PMID 36331819)
- [perfluorooctane sulfonic acid co-treated with Cellulose] results in increased expression of INMT mRNA (PMID 36331819)
- [perfluorooctane sulfonic acid co-treated with Inulin] results in increased expression of INMT mRNA (PMID 36331819)
- [perfluorooctane sulfonic acid co-treated with Pectins] results in increased expression of INMT mRNA (PMID 36331819)
- [perfluorooctane sulfonic acid co-treated with Pectins] results in increased expression of INO80C mRNA (PMID 36331819)
- [perfluorooctane sulfonic acid co-treated with Pectins] results in decreased expression of INO80D mRNA (PMID 36331819)
- [perfluorooctane sulfonic acid co-treated with Cellulose] results in decreased expression of INPP5B mRNA (PMID 36331819)
- [perfluorooctane sulfonic acid co-treated with Pectins] results in decreased expression of INPPL1 mRNA (PMID 36331819)
- perfluorooctane sulfonic acid promotes the reaction [INS protein results in increased uptake of Glucose] (PMID 26548598)
- perfluorooctane sulfonic acid inhibits the reaction [Glucose results in increased secretion of INS1 protein] (PMID 35457000)
- [perfluorooctane sulfonic acid co-treated with Cellulose] results in decreased expression of INSIG2 mRNA (PMID 36331819)
- [perfluorooctane sulfonic acid co-treated with Inulin] results in decreased expression of INSIG2 mRNA (PMID 36331819)
- [perfluorooctane sulfonic acid co-treated with Cellulose] results in increased expression of INSL6 mRNA (PMID 36331819)
- [perfluorooctane sulfonic acid co-treated with Pectins] results in increased expression of INSL6 mRNA (PMID 36331819)
- [perfluorooctane sulfonic acid co-treated with Cellulose] results in decreased expression of INSR mRNA (PMID 36331819)
- [perfluorooctane sulfonic acid co-treated with Cellulose] results in increased expression of INSYN1 mRNA (PMID 36331819)
- [perfluorooctane sulfonic acid co-treated with Pectins] results in increased expression of INSYN1 mRNA (PMID 36331819)
- [perfluorooctane sulfonic acid co-treated with Pectins] results in decreased expression of INTS5 mRNA (PMID 36331819)
- [perfluorooctane sulfonic acid co-treated with Cellulose] results in decreased expression of INTS8 mRNA (PMID 36331819)
- [perfluorooctane sulfonic acid co-treated with Pectins] results in decreased expression of INTS9 mRNA (PMID 36331819)
- [perfluorooctane sulfonic acid co-treated with Cellulose] results in decreased expression of IP6K1 mRNA (PMID 36331819)
- [perfluorooctane sulfonic acid co-treated with Pectins] results in decreased expression of IP6K2 mRNA (PMID 36331819)
- [perfluorooctane sulfonic acid co-treated with Cellulose] results in increased expression of IPO4 mRNA (PMID 36331819)
- [perfluorooctane sulfonic acid co-treated with Pectins] results in increased expression of IPO4 mRNA (PMID 36331819)
- [perfluorooctane sulfonic acid co-treated with Cellulose] results in increased expression of IPO5 mRNA (PMID 36331819)
- [perfluorooctane sulfonic acid co-treated with Inulin] results in increased expression of IPO5 mRNA (PMID 36331819)
- [perfluorooctane sulfonic acid co-treated with Cellulose] results in decreased expression of IPO8 mRNA (PMID 36331819)
- [perfluorooctane sulfonic acid co-treated with Cellulose] results in increased expression of IQCB1 mRNA (PMID 36331819)
- [perfluorooctane sulfonic acid co-treated with Pectins] results in increased expression of IQCB1 mRNA (PMID 36331819)
- [perfluorooctane sulfonic acid co-treated with Cellulose] results in increased expression of IQCC mRNA (PMID 36331819)
- [perfluorooctane sulfonic acid co-treated with Cellulose] results in increased expression of IQGAP1 mRNA (PMID 36331819)
- [perfluorooctane sulfonic acid co-treated with Cellulose] results in decreased expression of IQGAP2 mRNA (PMID 36331819)
- [perfluorooctane sulfonic acid co-treated with Cellulose] results in increased expression of IQGAP3 mRNA (PMID 36331819)
- [perfluorooctane sulfonic acid co-treated with Cellulose] results in increased expression of IQSEC2 mRNA (PMID 36331819)
- [perfluorooctane sulfonic acid co-treated with Inulin] results in increased expression of IQSEC2 mRNA (PMID 36331819)
- [perfluorooctane sulfonic acid co-treated with Cellulose] results in increased expression of IRAK1BP1 mRNA (PMID 36331819)
- [perfluorooctane sulfonic acid co-treated with Cellulose] results in decreased expression of IRAK2 mRNA (PMID 36331819)
- [perfluorooctane sulfonic acid co-treated with Pectins] results in decreased expression of IRAK2 mRNA (PMID 36331819)
- [perfluorooctane sulfonic acid co-treated with Inulin] results in decreased expression of IRF2BP1 mRNA (PMID 36331819)
- [perfluorooctane sulfonic acid co-treated with Cellulose] results in decreased expression of IRF2BP2 mRNA (PMID 36331819)
- [perfluorooctane sulfonic acid co-treated with Inulin] results in decreased expression of IRF2BP2 mRNA (PMID 36331819)
- [perfluorooctane sulfonic acid co-treated with Pectins] results in decreased expression of IRF2BP2 mRNA (PMID 36331819)
- [perfluorooctane sulfonic acid co-treated with Pectins] results in decreased expression of IRF5 mRNA (PMID 36331819)
- [perfluorooctane sulfonic acid co-treated with Cellulose] results in decreased expression of IRF6 mRNA (PMID 36331819)
- [perfluorooctane sulfonic acid co-treated with Pectins] results in decreased expression of IRF6 mRNA (PMID 36331819)
- [perfluorooctane sulfonic acid co-treated with Cellulose] results in decreased expression of IRF7 mRNA (PMID 36331819)
- [perfluorooctane sulfonic acid co-treated with Pectins] results in decreased expression of IRF7 mRNA (PMID 36331819)
- [perfluorooctane sulfonic acid co-treated with Cellulose] results in decreased expression of IRF9 mRNA (PMID 36331819)
- [perfluorooctane sulfonic acid co-treated with Inulin] results in decreased expression of IRF9 mRNA (PMID 36331819)
- [perfluorooctane sulfonic acid co-treated with Pectins] results in decreased expression of IRF9 mRNA (PMID 36331819)
- [perfluorooctane sulfonic acid co-treated with Pectins] results in decreased expression of IRGM1 mRNA (PMID 36331819)
- [perfluorooctane sulfonic acid co-treated with Cellulose] results in decreased expression of IRGM2 mRNA (PMID 36331819)
- [perfluorooctane sulfonic acid co-treated with Pectins] results in decreased expression of IRGM2 mRNA (PMID 36331819)
- [perfluorooctane sulfonic acid co-treated with Cellulose] results in decreased expression of IRS1 mRNA (PMID 36331819)
- [perfluorooctane sulfonic acid co-treated with Cellulose] results in decreased expression of IRS2 mRNA (PMID 36331819)
- [perfluorooctane sulfonic acid co-treated with Inulin] results in decreased expression of IRS2 mRNA (PMID 36331819)
- [perfluorooctane sulfonic acid co-treated with Pectins] results in decreased expression of IRS2 mRNA (PMID 36331819)
- [perfluorooctane sulfonic acid co-treated with Cellulose] results in decreased expression of IRX1 mRNA (PMID 36331819)
- [perfluorooctane sulfonic acid co-treated with Pectins] results in decreased expression of IRX1 mRNA (PMID 36331819)
- [perfluorooctane sulfonic acid co-treated with Cellulose] results in increased expression of ISCU mRNA (PMID 36331819)
- [perfluorooctane sulfonic acid co-treated with Inulin] results in increased expression of ISCU mRNA (PMID 36331819)
- [perfluorooctane sulfonic acid co-treated with Cellulose] results in decreased expression of ISG15 mRNA (PMID 36331819)
- [perfluorooctane sulfonic acid co-treated with Pectins] results in decreased expression of ISG15 mRNA (PMID 36331819)
- [perfluorooctane sulfonic acid co-treated with Inulin] results in decreased expression of ISLR mRNA (PMID 36331819)
- [perfluorooctane sulfonic acid co-treated with Cellulose] results in decreased expression of ISOC1 mRNA (PMID 36331819)
- [perfluorooctane sulfonic acid co-treated with Cellulose] results in decreased expression of ISOC2A mRNA (PMID 36331819)
- [perfluorooctane sulfonic acid co-treated with Cellulose] results in increased expression of ISOC2B mRNA (PMID 36331819)
- [perfluorooctane sulfonic acid co-treated with Pectins] results in increased expression of ISOC2B mRNA (PMID 36331819)
- [perfluorooctane sulfonic acid co-treated with Inulin] results in decreased expression of ISYNA1 mRNA (PMID 36331819)
- [perfluorooctane sulfonic acid co-treated with Pectins] results in decreased expression of ISYNA1 mRNA (PMID 36331819)
- [perfluorooctane sulfonic acid co-treated with Cellulose] results in decreased expression of ITCH mRNA (PMID 36331819)
- [perfluorooctane sulfonic acid co-treated with Pectins] results in increased expression of ITFG1 mRNA (PMID 36331819)
- [perfluorooctane sulfonic acid co-treated with Cellulose] results in increased expression of ITFG2 mRNA (PMID 36331819)
- [perfluorooctane sulfonic acid co-treated with Inulin] results in decreased expression of ITGA5 mRNA (PMID 36331819)
- [perfluorooctane sulfonic acid co-treated with Pectins] results in decreased expression of ITGA5 mRNA (PMID 36331819)
- [perfluorooctane sulfonic acid co-treated with Cellulose] results in increased expression of ITGA6 mRNA (PMID 36331819)
- [perfluorooctane sulfonic acid co-treated with Cellulose] results in decreased expression of ITGA7 mRNA (PMID 36331819)
- [perfluorooctane sulfonic acid co-treated with Cellulose] results in increased expression of ITGA8 mRNA (PMID 36331819)
- [perfluorooctane sulfonic acid co-treated with Inulin] results in decreased expression of ITGA8 mRNA (PMID 36331819)
- [perfluorooctane sulfonic acid co-treated with Cellulose] results in increased expression of ITGB2 mRNA (PMID 36331819)
- [perfluorooctane sulfonic acid co-treated with Inulin] results in decreased expression of ITGB4 mRNA (PMID 36331819)
- [perfluorooctane sulfonic acid co-treated with Cellulose] results in increased expression of ITGBL1 mRNA (PMID 36331819)
- [perfluorooctane sulfonic acid co-treated with Inulin] results in decreased expression of ITGBL1 mRNA (PMID 36331819)
- [perfluorooctane sulfonic acid co-treated with Cellulose] results in decreased expression of ITIH1 mRNA (PMID 36331819)
- [perfluorooctane sulfonic acid co-treated with Inulin] results in decreased expression of ITIH1 mRNA (PMID 36331819)
- [perfluorooctane sulfonic acid co-treated with Pectins] results in decreased expression of ITIH1 mRNA (PMID 36331819)
- [perfluorooctane sulfonic acid co-treated with Cellulose] results in decreased expression of ITIH2 mRNA (PMID 36331819)
- [perfluorooctane sulfonic acid co-treated with Inulin] results in decreased expression of ITIH2 mRNA (PMID 36331819)
- [perfluorooctane sulfonic acid co-treated with Pectins] results in decreased expression of ITIH2 mRNA (PMID 36331819)
- [perfluorooctane sulfonic acid co-treated with Cellulose] results in decreased expression of ITIH3 mRNA (PMID 36331819)
- [perfluorooctane sulfonic acid co-treated with Inulin] results in decreased expression of ITIH3 mRNA (PMID 36331819)
- [perfluorooctane sulfonic acid co-treated with Pectins] results in decreased expression of ITIH3 mRNA (PMID 36331819)
- [perfluorooctane sulfonic acid co-treated with Cellulose] results in decreased expression of ITIH4 mRNA (PMID 36331819)
- [perfluorooctane sulfonic acid co-treated with Inulin] results in decreased expression of ITIH4 mRNA (PMID 36331819)
- [perfluorooctane sulfonic acid co-treated with Pectins] results in decreased expression of ITIH4 mRNA (PMID 36331819)
- [perfluorooctane sulfonic acid co-treated with Cellulose] results in increased expression of ITIH5 mRNA (PMID 36331819)
- [perfluorooctane sulfonic acid co-treated with Pectins] results in increased expression of ITIH5 mRNA (PMID 36331819)
- [perfluorooctane sulfonic acid co-treated with Cellulose] results in decreased expression of ITK mRNA (PMID 36331819)
- [perfluorooctane sulfonic acid co-treated with Inulin] results in decreased expression of ITPKA mRNA (PMID 36331819)
- [perfluorooctane sulfonic acid co-treated with Pectins] results in decreased expression of ITPKA mRNA (PMID 36331819)
- [perfluorooctane sulfonic acid co-treated with Cellulose] results in decreased expression of ITPR1 mRNA (PMID 36331819)
- [perfluorooctane sulfonic acid co-treated with Cellulose] results in decreased expression of ITPR2 mRNA (PMID 36331819)
- [perfluorooctane sulfonic acid co-treated with Cellulose] results in increased expression of ITPR3 mRNA (PMID 36331819)
- [perfluorooctane sulfonic acid co-treated with Cellulose] results in decreased expression of ITSN1 mRNA (PMID 36331819)
- [perfluorooctane sulfonic acid co-treated with Pectins] results in decreased expression of ITSN1 mRNA (PMID 36331819)
- [perfluorooctane sulfonic acid co-treated with Cellulose] results in increased expression of IVL mRNA (PMID 36331819)
- [perfluorooctane sulfonic acid co-treated with Inulin] results in decreased expression of IWS1 mRNA (PMID 36331819)
- [perfluorooctane sulfonic acid co-treated with Cellulose] results in decreased expression of IYD mRNA (PMID 36331819)
- [perfluorooctane sulfonic acid co-treated with Pectins] results in increased expression of IZUMO4 mRNA (PMID 36331819)
- [perfluorooctane sulfonic acid co-treated with Inulin] results in decreased expression of JAK1 mRNA (PMID 36331819)
